DPYSL4 (dihydropyrimidinase-like 4)
Signalling relations curated in SPIKE. Organism: Homo sapiens.

- Upstream: ATM regulates (effect not stated) DPYSL4 by phosphorylation [Matsuoka 2007, PMID 17525332]
- Interacts with: SH3GL3 (IP) [PMID 16169070, 16713569]